Automatic matches of the figure's words to Homo sapiens gene names (unchecked): VEGFA, THBS1, TGFBI, ANGPT2, PLAUR, PDGFB, BCL2, CDKN2A, FOS, JUN, PLAU, NFKB1, MDM2, CDKN1A, ERBB2, ITGAM, ITGAV

Caption: Ingenuity pathway analysis predictions. (A) IPA predicted higher tumor progression inhibition in PC-3 compared to the LNCaP cell line following TOPO METRO at 72 h treatment. FOS, CDKN1A and SERPINB5, PLAUR, TNF and BCL2 are key genes in the tumor progression pathway that were expressed differentially between the two different treatment regimens, which predicted higher tumor progression inhibition for METRO-TOPO treatment. (B) Anti-angiogenesis (inhibition of angiogenesis) pathway. where METRO treatment resulted in higher downregulation in PC-3 compared to the LNCaP cell line for TOPO METRO at 72 h treatment.
Paper: Identification and Characterization of Key Differentially Expressed Genes Associated With Metronomic Dosing of Topotecan in Human Prostate Cancer. Taraswi Mitra Ghosh, et al. Front Pharmacol. 2021;12:736951. PMC8685420, F3
Pathway figure: Identification and Characterization of Key Differentially Expressed Genes Associated With Metronomic Dosing of Topotecan in Human Prostate Cancer
